Curated chemical-gene interactions, Comparative Toxicogenomics Database
Organism: Mus musculus

Interactions in context:
- [ABCG2 protein mutant form results in decreased metabolism of monepantel] which results in decreased abundance of the compound (PMID 38906501)

Compound: monepantel sulfone (MeSH C553923)
